Decreased, extracellular sodium (Na+)
Key event 1318, AOP-Wiki

Level of organisation: Molecular
Upstream events: Decreased, serotonin transporter activity

Part of:
- Network of SSRIs (selective serotonin reuptake inhibitors) (AOP 214, as key event)